Organism: Streptococcus equi subsp. equi 4047
EC: 5.3.1.26
Domains: LacAB_rpiB (PF02502)

Pathways:
D-galactose 6-phosphate degradation; Galactose metabolism (map00052)

Gene Ontology:
Biological process: lactose catabolic process via tagatose-6-phosphate; galactose catabolic process
Molecular function: galactose-6-phosphate isomerase activity

References:
PMID 19325880

Protein: Galactose-6-phosphate isomerase subunit LacB (gene LACB, UniProt C0M8Q7, HMDBP12426)